Organism: Homo sapiens
Source: UniProt tissue, tissue

Members (6):
CTNND1, DLL4, JAM3, KCNA10, SMAD7, ZBTB33

Category: Vascular endothelium